MNXR135435: protein kinase (ADK1)

Reaction: phenol + alkylphosphonate = phenyl phosphate + RH
Not balanced or not checked.
Compounds:
- phenol (MNXM320; chebi:15882), C6H6O, charge 0, SMILES OC1=CC=CC=C1
- alkylphosphonate (MNXM8270; chebi:60983)
- phenyl phosphate (MNXM5261; chebi:193089), C6H5O4P, charge -2, SMILES O=P([O-])([O-])OC1=CC=CC=C1
- RH (MNXM730255; seedM:cpd11855), *, charge 0, SMILES [*]
EC numbers: 2.7.1.-; 2.7.9.-

The same reaction in each source database:
- ModelSEED rxn06946 (protein kinase (ADK1); R_R05625_c): Phenol + Alkylphosphonate = Phenylphosphate + RH
